Habp2 (MGI:MGI:1196378)
Organism: Mus musculus
Type: Gene Ontology causal activity model

Annotated activities:
- Habp2 acts causally upstream of or within proteolysis [GO_REF:0000008]
- Habp2 has peptidase activity [GO_REF:0000008]